Type: protein
Organism: Homo sapiens

Curated causal relations that act on it:
MAPK3 (Mitogen-activated protein kinase 3) up-regulates [this protein] by phosphorylation at Ser207 (PYEITLLsPCLHMLP).
  Evidence (PMID 19524539; Homo sapiens): Lysrs serves as a key signaling molecule in the immune response by regulating gene expression. Lysrs was phosphorylated on serine 207 in a mapk-dependent manner, released from the multisynthetase complex, and translocated into the nucleus.

SOD1 (Superoxide dismutase [Cu-Zn]) destabilizes [this protein] by binding.
  Evidence (PMID 18715867; Chlorocebus aethiops, COS cell; P00441:p.Gly94Ala (mutation causing interaction); P00441:p.Gly86Arg (mutation causing interaction)): In the presence of mutant SOD1, mitoKARS displays a high propensity to misfold and aggregate prior to its import into mitochondria, becoming a target for proteasome degradation.

Regulated entity: KARS1
Identifier: Q15046
Protein name: Lysine--tRNA ligase